One subsystem of iE2348C_1286, a genome-scale metabolic model of Escherichia coli O127:H6 str. E2348/69: 26 reactions and 22 genes.

1. Phosphoribosylaminoimidazole carboxylase (mutase rxn), EC 5.4.99.18
   5-amino-1-(5-phospho-D-ribosyl)imidazole-4-carboxylate <=> 5-phosphoribosyl-5-carboxyaminoimidazole  (cytosol)
   Genes: E2348C_RS02390

2. Aspartate carbamoyltransferase, EC 2.1.3.2
   L-Aspartate + Carbamoyl phosphate => N-Carbamoyl-L-aspartate + H+ + Phosphate  (cytosol)
   Genes: (E2348C_RS24600 and E2348C_RS24605) or E2348C_RS24605

3. Dihydroorotase, EC 3.5.2.3
   (S)-Dihydroorotate + H2O <=> N-Carbamoyl-L-aspartate + H+  (cytosol)
   Genes: E2348C_RS06155

4. CTP synthase (glutamine), EC 6.3.4.2
   ATP + L-Glutamine + H2O + UTP => ADP + CTP + L-Glutamate + 2 H+ + Phosphate  (cytosol)
   Genes: E2348C_RS16345

5. Dihydoorotic acid dehydrogenase (quinone8)
   (S)-Dihydroorotate + Ubiquinone-8 => Orotate + Ubiquinol-8  (cytosol)
   Genes: E2348C_RS04945

6. Orotate phosphoribosyltransferase, EC 2.4.2.10
   Orotidine 5'-phosphate + Diphosphate <=> Orotate + 5-Phospho-alpha-D-ribose 1-diphosphate  (cytosol)
   Genes: E2348C_RS20865

7. Glutamine phosphoribosyldiphosphate amidotransferase, EC 2.4.2.14
   L-Glutamine + H2O + 5-Phospho-alpha-D-ribose 1-diphosphate => L-Glutamate + Diphosphate + 5-Phospho-beta-D-ribosylamine  (cytosol)
   Genes: E2348C_RS13135

8. Phosphoribosylglycinamide synthase, EC 6.3.4.13
   ATP + Glycine + 5-Phospho-beta-D-ribosylamine <=> ADP + N1-(5-Phospho-D-ribosyl)glycinamide + H+ + Phosphate  (cytosol)
   Genes: E2348C_RS23190

9. GAR transformylase-T, EC 2.1.2.-
   ATP + Formate + N1-(5-Phospho-D-ribosyl)glycinamide => ADP + N2-Formyl-N1-(5-phospho-D-ribosyl)glycinamide + H+ + Phosphate  (cytosol)
   Genes: E2348C_RS10555

10. Phosphoribosylglycinamide formyltransferase, EC 2.1.2.2
   10-Formyltetrahydrofolate + N1-(5-Phospho-D-ribosyl)glycinamide <=> N2-Formyl-N1-(5-phospho-D-ribosyl)glycinamide + H+ + 5,6,7,8-Tetrahydrofolate  (cytosol)
   Genes: E2348C_RS14600

11. Phosphoribosylformylglycinamidine synthase, EC 6.3.5.3
   ATP + N2-Formyl-N1-(5-phospho-D-ribosyl)glycinamide + L-Glutamine + H2O => ADP + 2-(Formamido)-N1-(5-phospho-D-ribosyl)acetamidine + L-Glutamate + H+ + Phosphate  (cytosol)
   Genes: E2348C_RS15175

12. Phosphoribosylaminoimidazole synthase, EC 6.3.3.1
   ATP + 2-(Formamido)-N1-(5-phospho-D-ribosyl)acetamidine => ADP + 5-amino-1-(5-phospho-D-ribosyl)imidazole + 2 H+ + Phosphate  (cytosol)
   Genes: E2348C_RS14595

13. Phosphoribosylaminoimidazole carboxylase, EC 6.3.4.18
   5-amino-1-(5-phospho-D-ribosyl)imidazole + ATP + Bicarbonate => 5-phosphoribosyl-5-carboxyaminoimidazole + ADP + H+ + Phosphate  (cytosol)
   Genes: E2348C_RS02385

14. Phosphoribosylaminoimidazolecarboxamide formyltransferase, EC 2.1.2.3
   10-Formyltetrahydrofolate + 5-Amino-1-(5-Phospho-D-ribosyl)imidazole-4-carboxamide <=> 5-Formamido-1-(5-phospho-D-ribosyl)imidazole-4-carboxamide + 5,6,7,8-Tetrahydrofolate  (cytosol)
   Genes: E2348C_RS23195

15. IMP cyclohydrolase, EC 2.1.2.3, 3.5.4.10
   H2O + IMP <=> 5-Formamido-1-(5-phospho-D-ribosyl)imidazole-4-carboxamide  (cytosol)
   Genes: E2348C_RS23195

16. Dihydroorotic acid (menaquinone-8)
   (S)-Dihydroorotate + Menaquinone 8 => Menaquinol 8 + Orotate  (cytosol)
   Genes: E2348C_RS04945

17. Orotidine-5'-phosphate decarboxylase, EC 4.1.1.23
   H+ + Orotidine 5'-phosphate => CO2 + UMP  (cytosol)
   Genes: E2348C_RS07835

18. Phosphoribosylaminoimidazolesuccinocarboxamide synthase, EC 6.3.2.6
   5-amino-1-(5-phospho-D-ribosyl)imidazole-4-carboxylate + L-Aspartate + ATP => (S)-2-[5-Amino-1-(5-phospho-D-ribosyl)imidazole-4-carboxamido]succinate + ADP + H+ + Phosphate  (cytosol)
   Genes: E2348C_RS14535

19. Adenylosuccinate lyase, EC 4.3.2.2
   (S)-2-[5-Amino-1-(5-phospho-D-ribosyl)imidazole-4-carboxamido]succinate <=> 5-Amino-1-(5-Phospho-D-ribosyl)imidazole-4-carboxamide + Fumarate  (cytosol)
   Genes: E2348C_RS06770

20. Adenylsuccinate lyase, EC 4.3.2.2
   N6-(1,2-Dicarboxyethyl)-AMP <=> AMP + Fumarate  (cytosol)
   Genes: E2348C_RS06770

21. Fumarate dependent DHORD, EC 1.3.98.1
   (S)-Dihydroorotate + Fumarate => Orotate + Succinate  (cytosol)

22. Phosphoribosylaminoimidazolesuccinocarboxamide synthase, EC 6.3.2.6
   5-amino-1-(5-phospho-D-ribosyl)imidazole-4-carboxylate + L-Aspartate + ATP <=> (S)-2-[5-Amino-1-(5-phospho-D-ribosyl)imidazole-4-carboxamido]succinate + ADP + H+ + Phosphate  (cytosol)
   Genes: E2348C_RS14535

23. Adenylosuccinate synthase, EC 6.3.4.4
   L-Aspartate + GTP + IMP => N6-(1,2-Dicarboxyethyl)-AMP + GDP + 2 H+ + Phosphate  (cytosol)
   Genes: E2348C_RS24230

24. GMP reductase, EC 1.7.1.7
   GMP + 2 H+ + NADPH => IMP + NADP+ + Ammonium  (cytosol)
   Genes: E2348C_RS00555

25. IMP dehydrogenase, EC 1.1.1.205
   H2O + IMP + NAD+ => H+ + NADH + Xanthosine 5'-phosphate  (cytosol)
   Genes: E2348C_RS14905

26. GMP synthase, EC 6.3.5.2
   ATP + L-Glutamine + H2O + Xanthosine 5'-phosphate => AMP + L-Glutamate + GMP + 2 H+ + Diphosphate  (cytosol)
   Genes: E2348C_RS14900

Genes: E2348C_RS23195, E2348C_RS02385, E2348C_RS02390, E2348C_RS06770, E2348C_RS24230, E2348C_RS24600, E2348C_RS24605, E2348C_RS16345, E2348C_RS04945, E2348C_RS06155, E2348C_RS10555, E2348C_RS14600, E2348C_RS13135, E2348C_RS00555, E2348C_RS14900, E2348C_RS14905, E2348C_RS07835, E2348C_RS20865, E2348C_RS14595, E2348C_RS15175, E2348C_RS23190, E2348C_RS14535

Subsystem: Purine and Pyrimidine Biosynthesis